sodium borohydride
organism not stated, Comparative Toxicogenomics Database, MeSH C025364

Interactions in context:
- LPO protein inhibits the reaction [sodium borohydride results in increased reduction of Mitomycin] (PMID 11457837)
- MPO protein inhibits the reaction [sodium borohydride results in increased reduction of Mitomycin] (PMID 11457837)
